Gene regulatory network modeling somitogenesis
Homo sapiens pathway, WikiPathways WP2854
Classified as: regulatory pathway

Reaction scheme of the proposed gene regulatory network (GRN).

The scheme details the full GRN for one cell and part of a neighboring cell for those reactions that involve ligand-receptor interactions like in Delta-Notch signaling or input from the Fgf8 or Wnt3a signal transduction pathways. Color-coded circular areas for each gene symbolize mRNA and protein. For fast changing gene products the transport of mRNA or protein between cytoplasm and nucleus or between cytoplasm and membrane is explicitly simulated, which is indicated by dividing each half-area of the circle again. Regulatory interactions are shown as activating or repressing arrows. Broken lines indicate that the interaction is simulated only in an even more course-grained manner than the other gene regulatory reactions. NICD, which originates through cleavage reactions following DLL1 ligand binding to the NOTCH1 receptor, was assigned a separate symbol to clarify that only the intracellular domain of the Notch receptor acts in the nucleus as a transcription (co)-factor. The (weak) modulating action of LFNG on D/N signaling is shown as dashed lines - (red for the case of inhibiting action, green for the case of a positive effect on the D/N reaction rate.) Arrows pointing to the symbol for the empty set designate decay reactions of a species. We suppressed them for all species' decays except for those decay rates that we assume as controlled by signal transduction pathways. This applies also to the removal of DLL1 and NOTCH1 from the membrane after their binding, resulting in NOTCH1 cleavage and NICD split-off.

Proteins on this pathway have targeted assays available via the CPTAC Assay Portal.

Steps of the pathway:
- NICD (NOTCH1) -> HES1
- NICD (NOTCH1) -> HES7
- NICD (NOTCH1) -> degradation (inhibited by WNT3A)
- NICD (NOTCH1) -> MESP2
- NICD (NOTCH1) -> LFNG
- HES1 -| HES1
- HES1 -> degradation (promoted by FGF8)
- HES7 -| HES7
- HES7 -| LFNG
- HES7 -> DLL1
- MESP2 -> RIPPLY2
- MESP2 -> EPHA4
- RIPPLY2 -| MESP2
- DLL1 is linked to NOTCH1 + NICD (NOTCH1) (promoted by LFNG; inhibited by LFNG)
- FGF8 -> FGF8
- TBX6 -> RIPPLY2
- TBX6 -> MESP2
- TBX6 -> DLL1
- FGF8 -| FGF8
- FGF8 -| MESP2
- WNT3A -> TBX6
- WNT3A -| WNT3A
- WNT3A -> NOTCH1
- WNT3A -> DLL1

Gene products (11): NOTCH1, RIPPLY2, WNT3A, HES7, TBX6, FGF8, MESP2, DLL1, LFNG, EPHA4, HES1

References:
- Tiedemann HB et al. (2012) From dynamic expression patterns to boundary formation in the presomitic mesoderm. PLoS Comput Biol. PMID 22761566